urocanate hydratase
KEGG ortholog K01712
Symbol: hutU, UROC1
EC: 4.2.1.49

[Reactions catalysed]
4-Imidazolone-5-propanoate <=> Urocanate + H2O (R02914)

[Pathways]
Histidine metabolism (map00340)
Metabolic pathways (map01100)

[Modules]
Histidine degradation, histidine => N-formiminoglutamate => glutamate (M00045)

[Diseases]
Urocanase deficiency (H01233)

[Functional classification]
Enzymes > 4. Lyases > 4.2  Carbon-oxygen lyases > 4.2.1  Hydro-lyases > 4.2.1.49  urocanate hydratase

[Genes in model organisms]
Homo sapiens (human): UROC1
Mus musculus (house mouse): Uroc1
Caenorhabditis elegans (nematode): uroc-1
Bacillus subtilis subsp. subtilis 168: hutU
Rattus norvegicus (rat): Uroc1
Danio rerio (zebrafish): uroc1
Pseudomonas aeruginosa PAO1: hutU

[Cross-references]
COG: COG2987
GO: 0016153

[References]
Fessenmaier M et al. Cloning and sequencing the urocanase gene (hutU) from Pseudomonas putida. FEBS Lett 286:55-7 (1991) PMID:1677899
